Curated chemical-gene interactions, Comparative Toxicogenomics Database
Organism: organism not stated

Interactions in context:
- the compound binds to and results in increased activity of PPARG protein (PMID 14977855, 16112107)

Compound: netoglitazone (MeSH C115174)
